transcription initiation factor TFIID subunit 9B
KEGG ortholog K03133
Symbol: TAF9B, TAF9

## Pathways
  Basal transcription factors (map03022)

## Functional classification
  KEGG Orthology (KO) > Brite Hierarchies > Protein families: genetic information processing > Transcription machinery
  KEGG Orthology (KO) > Brite Hierarchies > Protein families: genetic information processing > Chromosome and associated proteins
  Transcription machinery > Eukaryotic type > RNA polymerase II system > Basal transcription factors > TFIID
  Transcription machinery > Eukaryotic type > RNA polymerase II system > Coactivators > SAGA/TFTC/STAGA complex
  Chromosome and associated proteins > Eukaryotic type > Histone modification proteins > HAT complexes > PCAF complex
  Chromosome and associated proteins > Eukaryotic type > Histone modification proteins > HAT complexes > STAGA complex
  Chromosome and associated proteins > Eukaryotic type > Histone modification proteins > HAT complexes > TFTC complex
  Chromosome and associated proteins > Eukaryotic type > Histone modification proteins > HAT complexes > SAGA complex
  Chromosome and associated proteins > Eukaryotic type > Histone modification proteins > HAT complexes > SLIK complex

## Genes in model organisms
  Homo sapiens (human): TAF9B
  Mus musculus (house mouse): Taf9b
  Drosophila melanogaster (fruit fly): Taf9
  Caenorhabditis elegans (nematode): taf-9
  Saccharomyces cerevisiae (budding yeast): TAF9
  Arabidopsis thaliana (thale cress): TAFII21
  Rattus norvegicus (rat): Taf9b
  Schizosaccharomyces pombe (fission yeast): taf9
  Oryza sativa japonica (Japanese rice): 4333084

## Cross-references
  GO: 0016251

## References
  Sanders SL et al. Molecular characterization of Saccharomyces cerevisiae TFIID. Mol Cell Biol 22:6000-13 (2002) doi:10.1128/MCB.22.16.6000-6013.2002
  Frontini M et al. TAF9b (formerly TAF9L) is a bona fide TAF that has unique and overlapping roles with TAF9. Mol Cell Biol 25:4638-49 (2005) doi:10.1128/MCB.25.11.4638-4649.2005
